CYP27B1: innate immunity interactions
Curated in InnateDB. Organism: Homo sapiens.

VDR and TCF3 complex with CYP27B1 promoter (complex assembly; TCF3 RNA, CYP27B1 DNA). chromatin immunoprecipitation assay, epithelial cell, breast adenocarcinoma cell line, PMID 16252006
VDR physically associates with CYP27B1 promoter (physical association; CYP27B1 DNA). chromatin immunoprecipitation assay, epithelial cell, breast adenocarcinoma cell line, PMID 16252006